Hydrogen Peroxide
Danio rerio, Comparative Toxicogenomics Database, MeSH D006861

Hydrogen Peroxide results in increased expression of mRNA:
- abcb6a, abcc1, abcc4, abcf2a, abhd4, acsl4a, acsl4b, adam8a, adamts8a, adnp2b, aebp2, agxtb, ap1m2, apaf1, APOLD1, arel1, arg2, atf3, atp13a1, axin2, azin1a, b3gnt2b, bach1b, bcl6aa, bcl6ab, bin2b, bmper, brd2a, brwd3, bzw1b, c1galt1lb, cbx7a, ccnt2b, cdk9, cebpb, cebpd, clcn5b, col5a3b, cp, cpt1b, crebrf, crtac1a, cry1a, cry1b, cry3b, cry5, cry-dash, ctdspl2a, ctdspl3, ctss2.1, cxcr4a, cyp1a, cyp24a1, cyp26a1, cyp27c1, dact2, dcaf5, dcp1a, dcps, ddb2, ddx3xa, ddx3xb, dhrs13a.2, dhrs13l1, dhx34, dmbx1a, dmrt3a, dnajb1b, dok1a, edc4, eevs, egfra, egln3, enc1, epha2a, ercc6, etnk2, ets2, ewsr1b, tslig3b, fasn, fdx2, fkbp5, fnip1, fosl1a, fosl2, foxo1a, g6pc1a.1, g6pc1a.2, gabpa, gadd45bb, gas2l3, gclm, gli1, gpam, gpat4, grhl3, gtpbp10, hbae1.1, hbegfa, hbp1, heatr5b, hebp2, hephl1a, higd1a, hint3, hivep1, hmox1a, hsd17b12a, hsf2, hsp70l, ifrd1, igfbp1a, igsf3, il6st, ing3, ino80db, insm1b, irg1l, irs4a, irx3a, itga11a, itga6b, itgb4, itpkcb, jtb, junba, junbb, kcnk5b, kcnv2b, kdm6al, keap1a, keap1b, lancl1, large1, lats1, ldlra, letm2, lifrb, lipg, lonrf1, loxl2a, lpin1a, lsm10, lyve1a, lzts2b, maff, mapk8b, mat2aa, mcm5 (PMID 26846883)
- med15, med19b, mepcea, metap1d, mknk1, mmp13a.1, mmp30, mmp9, mntb, mrtfbb, mst1ra, msx2b, msx1b, mylipb, nab1b, nedd9, nfe2l1a, nipa2, nol12, npas2, npc1, nr0b2a, nr1i2, nr2f6a, nrf1, nt5c3a, odc1, oga, ogfr, osgn1, otud3, p3h2, pank1a, panx2, pck1, pdk2b, per2, per3, pfkfb3, pfkfb4b, phf20b, pi4k2a, pir, plek2, plekhm1, pnpla3, pogzb, ponzr3, porb, prdm10, prdm12b, prdx1, prelid3b, prickle1a, PRKCD, prpf4, prrc1, ptpn23b, pus7, pxylp1, rad54l2, ralgps2, rbm15, rbm22, rfwd3, rhcga, rhpn2, rictorb, riok3, ripk4, rnf25, rxrba, sall4, samhd1a, scd, selenoi, sema6d, sesn2, sgk1, shox2, sik2b, six7, slc13a2, slc16a12b, slc16a9b, slc20a1a, slc20a1b, slc22a31, slc25a1a, slc25a23a, slc25a33, slc25a38a, slc25a43, slc26a5, slc27a6, slc35g2b, slc37a3, slc43a2a, slc43a2b, slc45a4b, slc4a1a, slc66a1, slc7a3a, slco2a1, smad9, smpd5, smyd4, soat1, socs3b, cishb, sos2, sp4, sp9, sqstm1, srebf1, srsf4, srsf5a, srsf5b, st7l, stag1b, stk10, sult6b1, sun2, tab2, taf1c, tbc1d17, tbpl2, tbx1, tecta, tefa, tefb, terf2, tfap4, tfdp1b, tgfb1b, thbs1b, timm44, tlcd2, TMEM185B, tpmt.1, traf6, trib3, trpc4apb, tspo, ttc17, ubap1, ube2q2, ubtf, ubtfl, ucp1 (PMID 26846883)
- usp39, usp44, utp15, vcanb, vps54, vsig10, vtg7, wdr26b, wdr43, wdr76, wdtc1, xiap, xpc, xpo6, yrdc, zbtb7b, zcchc9, ZFP36, zfp36l1a, znf292b, znf526, znf574, znf703, zswim6, zup1 (PMID 26846883)
- pink1 (PMID 24324558)

Hydrogen Peroxide results in decreased expression of mRNA:
- abcd4, ace2, aldh3b4, alg1, ankrd9, ankzf1, anxa5a, arhgap27, asb2a.1, atpaf2, bcl11aa, c1ql3b, ca4b, cacna2d4a, cacna2d4b, cacybp, calr, carf, cars2, cav2, ccn1, cdh12a, cep104, chchd7, chordc1b, chordc1a, cinp, cngb3.1, cnot7, cnpy2, comta, cpsf4, creld2, cry3a, cyp27a1.1, cyp2ad3, cyp2k19, cyp2r1, cyp7b1, dnai1.2, dnaja1, dnajb1a, dnajb9a, dnajc3a, dynll1, egr4, ela3l, elf3, entpd5a, ergic1, f3b, fabp4b, fam117bb, fastkd3, fbxl15, fign, foxq1a, ftr53, gadd45ab, glmnb, gpr3, grhl2b, grk1b, grk7a, guca1c, haao, helb, herc4, hexd, hsp90aa1.1, hsp90aa1.2, hspe1, hydin, ift27, IMPG2, inpp5d, itpkb, jagn1b, jarid2b, jdp2b, jund, kbtbd3, kcnc1a, kcnj1a.1, kcnj1a.3, kcnj1a.4, kcnj1a.5, kcnj1a.6, KIF4A, lrata, lrrc40, lrrc41, MAL, manf, marveld1, mc1r, mettl5, mindy2, mlh3, mlphb, mogat3b, mrpl54, mrs2, mtmr8, nabp1a, nagpa, NCR3LG1, nes, nfil3-2, nfil3-6, nfkbiaa, nfkbiab, noxo1a, npas4a, nr1d1, nr1d4a, nr4a1, opn4.1, os9, p4ha1b, pde6ha, pdia4, phyhipla, pih1d1, pipox, plcg2, plekhf1, polr3k, ppm1nb, pttg1ipb, pvalb8, rabl3, rbfa, rbm12bb, rbm4.1, rbm4.2, rbmx, rcan1a, rcvrna, rgs9bp, rorca, rreb1b, rtel1, rtn4rl2a, s100a11, s100t, safb, samd11, scly, sdf2l1 (PMID 26846883)
- serac1, serp1, serpinh1a, serpinh1b, setd7, sik1, slc4a1b, slc9a2, smarca1, sorbs3, soul2, stc2a, stn1, stx2a, stx2b, styk1b, synpo2b, SYTL2, taf4, tcf7l1b, tchp, tcnba, TMEM179, tmt1a.1, tnfb, tram1, trmt44, txndc16, ubac2, ubtd1a, ugt5b3, ugt5d1, usp20, zc3h4, zfyve26, zmynd8, znf532, znf804a (PMID 26846883)
- msh2, msh6 (PMID 23143036)
- th2 (PMID 24324558)

Interactions in context:
- Glutathione inhibits the reaction [Hydrogen Peroxide results in increased expression of PINK1 mRNA] (PMID 24324558)
- Glutathione inhibits the reaction [Hydrogen Peroxide results in decreased expression of TH2 mRNA] (PMID 24324558)

Effects on cell and tissue processes:
- Glutathione inhibits the reaction [Hydrogen Peroxide results in increased cellular response to oxidative stress], in Brain (PMID 24324558)
- Hydrogen Peroxide results in increased cellular response to oxidative stress, in Brain (PMID 24324558)
- [retinol palmitate results in increased abundance of Vitamin A] inhibits the reaction [[Valproic Acid results in increased detection of oxidative stress] which results in increased abundance of Hydrogen Peroxide] (PMID 38191030)
- [Valproic Acid results in increased detection of oxidative stress] which results in increased abundance of Hydrogen Peroxide (PMID 38191030)
- [bisphenol A affects hydrogen peroxide metabolic process] which results in increased abundance of Hydrogen Peroxide, in Ovarian Follicle (PMID 33254711)
- [nonylphenol affects hydrogen peroxide metabolic process] which results in increased abundance of Hydrogen Peroxide, in Liver (PMID 34843692)
- [sodium arsenite results in increased hydrogen peroxide metabolic process] which results in increased abundance of Hydrogen Peroxide, in Liver (PMID 26057477)
- [Hydrogen Peroxide results in increased susceptibility to [sodium arsenite results in increased abundance of Arsenic]] which affects larval development, in Embryo, Nonmammalian (PMID 33147493)
- Hydrogen Peroxide results in increased positive regulation of I-kappaB kinase/NF-kappaB signaling, in Embryo, Nonmammalian, Animal Fins (PMID 26846883)
- Hydrogen Peroxide results in increased reactive oxygen species metabolic process, in Liver, Cell Line (PMID 22941245)
- Hydrogen Peroxide results in increased reactive oxygen species metabolic process, in Embryo, Nonmammalian (PMID 39551113)
- [Hydrogen Peroxide results in increased reactive oxygen species metabolic process] which results in increased abundance of Reactive Oxygen Species, in Embryo, Nonmammalian (PMID 39551113)
- [nonylphenol affects reactive oxygen species metabolic process] which results in increased abundance of Hydrogen Peroxide, in Liver (PMID 34843692)
- tannic acid inhibits the reaction [[Hydrogen Peroxide results in increased reactive oxygen species metabolic process] which results in increased abundance of Reactive Oxygen Species], in Embryo, Nonmammalian (PMID 39551113)
